Organism: Homo sapiens

Steps in order:

1. Binding
Inputs: IFNGR-1:JAK1 [plasma membrane] + IFN gamma [extracellular] + IFNGR-2:JAK2 [plasma membrane] + IFN gamma [extracellular]
Outputs: JAK1:IFNgammaR:JAK2:IFN gamma [plasma membrane]
Where:
  IFNGR-1:JAK1 = complex of IFNGR-1 {form 1}, JAK1, JAK1, IFNGR-1 {form 1}, JAK1
  IFNGR-1 {form 1} = complex of IFNGR-1, IFNGR-1
  IFNGR-1: any of IFNGR1
  JAK1: any of JAK1
  IFN gamma (as a complex) = complex of IFN gamma, IFN gamma
  IFN gamma: any of IFNG
  IFNGR-2:JAK2 = complex of IFNGR-2 {form 1}, JAK2, JAK2, JAK2, IFNGR-2 {form 1}
  IFNGR-2 {form 1} = complex of IFNGR-2 (IFNGR2), IFNGR-2 (IFNGR2)
  JAK2: any of JAK2
  JAK1:IFNgammaR:JAK2:IFN gamma = complex of IFN gamma, JAK1:IFNgammaR:JAK2 {form 2}, IFN gamma
  JAK1:IFNgammaR:JAK2 {form 2} = complex of JAK1, JAK1, JAK1, JAK2, IFNgammaR, JAK2, JAK2
  IFNgammaR = complex of IFNGR-2 {form 1}, IFNGR-1 {form 1}, IFNGR-1 {form 1}, IFNGR-2 {form 1}
Evidence (PubMed): 12040185, 14550502, 16681834
Followed by: step 2

2. Autophosphorylation
Inputs: JAK1:IFNgammaR:JAK2 {form 2}
Outputs: JAK1:IFNgammaR:JAK2 {form 1}
Takes place in: plasma membrane
Where:
  JAK1:IFNgammaR:JAK2 {form 1} = complex of JAK1_p {phosphorylated}, IFNgammaR, JAK1_p {phosphorylated}, JAK1_p {phosphorylated}, JAK2_p {phosphorylated}, JAK2_p {phosphorylated}, JAK2_p {phosphorylated}
  JAK1_p: any of JAK1
  JAK2_p: any of JAK2
Evidence (PubMed): 15561601, 12040185, 15541651, 9287210
Followed by: step 3

3. Phosphorylation
Inputs: IFNgammaR
Outputs: IFNgammaR
Takes place in: integral component of plasma membrane
Enzyme or catalyst: JAK2_p {phosphorylated} [extrinsic component of cytoplasmic side of plasma membrane] | JAK1_p {phosphorylated} [extrinsic component of cytoplasmic side of plasma membrane] | JAK2_p {phosphorylated} [plasma membrane (extrinsic to internal side of plasma membrane)] | JAK1_p {phosphorylated} [plasma membrane (extrinsic to internal side of plasma membrane)]
Evidence (PubMed): 14550502, 12040185
Followed by: step 4

4. Binding
Inputs: STAT1 [cytosol] + JAK1:IFNgammaR:JAK2 {form 1} [plasma membrane]
Outputs: JAK1:IFNgammaR:JAK2:STAT1 {form 1} [plasma membrane]
Where:
  STAT1: any of STAT1
  JAK1:IFNgammaR:JAK2:STAT1 {form 1} = complex of JAK2_p {phosphorylated}, JAK1_p {phosphorylated}, JAK2_p {phosphorylated}, IFNgammaR, JAK1_p {phosphorylated}, STAT1, JAK1_p {phosphorylated}, JAK2_p {phosphorylated}
Evidence (PubMed): 14550502, 12040185
Followed by: step 5

5. Phosphorylation
Inputs: STAT1
Outputs: STAT1_p {phosphorylated at 701}
Takes place in: extrinsic component of cytoplasmic side of plasma membrane
Enzyme or catalyst: JAK1_p {phosphorylated} [plasma membrane (extrinsic to internal side of plasma membrane)] | JAK2_p {phosphorylated} | JAK2_p {phosphorylated} [plasma membrane (extrinsic to internal side of plasma membrane)] | JAK1_p {phosphorylated}
Where:
  STAT1_p: any of STAT1
Evidence (PubMed): 12040185
Followed by: step 6

6. Dissociation
Inputs: JAK1:IFNgammaR:JAK2:STAT1 {form 2} [plasma membrane]
Outputs: STAT1_p {phosphorylated at 701} [cytosol] + JAK1:IFNgammaR:JAK2 {form 1} [plasma membrane]
Where:
  JAK1:IFNgammaR:JAK2:STAT1 {form 2} = complex of JAK1_p {phosphorylated}, IFNgammaR, JAK2_p {phosphorylated}, JAK2_p {phosphorylated}, JAK2_p {phosphorylated}, JAK1_p {phosphorylated}, STAT1_p {phosphorylated at 701}, JAK1_p {phosphorylated}
Evidence (PubMed): 12040185
Followed by: step 7

7. Binding
Inputs: STAT1_p {phosphorylated at 701} + STAT1_p {phosphorylated at 701}
Outputs: GAF
Takes place in: cytosol
Where:
  GAF = complex of STAT1_p {phosphorylated at 701}, STAT1_p {phosphorylated at 701}
Evidence (PubMed): 12040185, 15561601
Followed by: step 8

8. Translocation
Inputs: GAF [cytosol]
Outputs: GAF [nucleus]
Evidence (PubMed): 12040185
Followed by: step 9

9. Binding
Inputs: GAS (IGS_0000018) (DNA) [chromatin] + GAF [nucleus]
Outputs: GAF:GAS [nucleus]
Where:
  GAF:GAS = complex of GAF, GAS (IGS_0000018) (DNA)
Evidence (PubMed): 12040185

Genes (7): IFNG, IFNGR1, IFNGR2, IGS_0000018, JAK1, JAK2, STAT1

Pathway: IFN gamma signaling pathway(JAK1 JAK2 STAT1) ( IFN gamma signaling(JAK1 JAK2 STAT1) )
INOH (Pathway Commons 12) MI0027178

Evidence (PubMed): 14550502, 16681834, 15850655, 12040185